Gamma-aminobutyric acid receptor subunit delta (gene GABRD, UniProt O14764, HMDBP08207, locus 1p|1p36.3); also called GABA(A) receptor subunit delta

Organism: Homo sapiens
Location: Cell membrane; Multi-pass membrane protein; Multi-pass membrane protein; Cell junction; synapse; postsynaptic cell membrane
General function: Involved in ion transport
Specific function: GABA, the major inhibitory neurotransmitter in the vertebrate brain, mediates neuronal inhibition by binding to the GABA/benzodiazepine receptor and opening an integral chloride channel
Domains: Neur_chan_LBD (PF02931), Neur_chan_memb (PF02932)

Associated metabolites:
Chloride ion; gamma-Aminobutyric acid; Lorazepam (PMID 20138190, 11752090, 18384456); Temazepam (PMID 18384456, 20138190); Clobazam (PMID 11752090, 18384456); Alpha-hydroxyalprazolam (PMID 18384456); Chlordiazepoxide (PMID 11752090, 18384456); Adinazolam (PMID 6320036, 6148400); Clorazepate (PMID 11752090, 18384456); Midazolam (PMID 11752090, 18384456); Flurazepam (PMID 11752090, 18384456); Halazepam (PMID 6738302, 2867566); Oxazepam (PMID 11752090, 18384456); Triazolam (PMID 11752090, 18384456); Clonazepam (PMID 11752090, 18384456); Estazolam (PMID 639854, 2889803); Bromazepam (PMID 18384456); Clotiazepam (PMID 18855614); Fludiazepam (PMID 2857046); Ketazolam (PMID 11752090, 18384456); Prazepam (PMID 7773620); Quazepam (PMID 3017690, 2892106); Cinolazepam (PMID 7849137); Nitrazepam (PMID 11752090, 18384456); Ethanol (PMID 17591544, 12921221); Benzodiazepine

Gene Ontology:
Component: cell part; postsynaptic membrane; membrane; membrane part; intrinsic to membrane; integral to membrane
Function: molecular transducer activity; gaba-a receptor activity; gaba receptor activity; extracellular ligand-gated ion channel activity; ligand-gated ion channel activity; ion channel activity; ion transmembrane transporter activity; substrate-specific transmembrane transporter activity; transmembrane transporter activity; transmembrane receptor activity; receptor activity; transporter activity; signal transducer activity
Process: ion transport; transport; establishment of localization

References:
PMID 15489334, PMID 16710414, PMID 15115768